Sco-GEM: superpathway of tetracycline and oxytetracycline biosynthesis
Organism: Streptomyces coelicolor A3(2)
1 reaction and 1 gene.
The model file names no subsystems; reactions are grouped by the subsystem or pathway that their identifiers have in BiGG, VMH, KEGG or MetaCyc, so a group may be only a fragment of its pathway.

- S-Adenosyl-L-methionine + pretetramide → 6-methylpretetramide + S-Adenosyl-L-homocysteine + H+ in the cytoplasm. pretetramide C-6-methyltransferase, encoded by G_SCO7452.